Glutathione metabolism in Synechocystis sp. PCC 6803
Subsystem of iJN678, a genome-scale metabolic model of Synechocystis sp. PCC 6803. It holds 3 reactions and 4 genes.

- 2 Reduced glutathione + Hydrogen peroxide <=> Oxidized glutathione + 2 H2O in the cytosol. Glutathione peridoxase (EC 1.11.1.9), encoded by slr1992 or slr1171.
- Reduced glutathione + H2O => Cys Gly + L-Glutamate in the cytosol. Glutathione hydralase (periplasmic) (EC 3.4.19.13), encoded by ggt.
- Beta D glucose 6 phosphate + Nicotinamide adenine dinucleotide phosphate => 6-phospho-D-glucono-1,5-lactone + H+ + Nicotinamide adenine dinucleotide phosphate - reduced in the cytosol. Beta-D-Glucose-6-phosphate NADP+ 1-oxoreductase (EC 1.1.1.363, 1.1.1.49), encoded by zwf.